Participants:
- 3-methylbutanal: CHEBI:16638; formula C5H10O, charge 0; SMILES CC(C)CC=O
- NADP(+) [NADP(3−)]: CHEBI:58349; formula C21H25N7O17P3, charge -3; SMILES NC(=O)c1ccc[n+]([C@@H]2O[C@H](COP(=O)([O-])OP(=O)([O-])OC[C@H]3O[C@@H](n4cnc5c(N)ncnc54)[C@H](OP(=O)([O-])[O-])[C@@H]3O)[C@@H](O)[C@H]2O)c1
- H2O [water]: CHEBI:15377; formula H2O, charge 0; SMILES O
- 3-methylbutanoate [isovalerate]: CHEBI:48942; formula C5H9O2, charge -1; SMILES CC(C)CC(=O)[O-]
- NADPH [NADPH(4−)]: CHEBI:57783; formula C21H26N7O17P3, charge -4; SMILES NC(=O)C1=CN([C@@H]2O[C@H](COP(=O)([O-])OP(=O)([O-])OC[C@H]3O[C@@H](n4cnc5c(N)ncnc54)[C@H](OP(=O)([O-])[O-])[C@@H]3O)[C@@H](O)[C@H]2O)C=CC1
- 2 x H(+) [hydron]: CHEBI:15378; formula H, charge 1; SMILES [H+]
Reaction SMILES (left to right): [H]C(=O)CC(C)C.NC(=O)C1=CC=C[N+]([C@@H]2O[C@H](COP(=O)([O-])OP(=O)([O-])OC[C@H]3O[C@@H](N4C=NC5=C4N=CN=C5N)[C@H](OP(=O)([O-])[O-])[C@@H]3O)[C@@H](O)[C@H]2O)=C1.[H]O[H]>>CC(C)CC(=O)[O-].NC(=O)C1=CN([C@@H]2O[C@H](COP(=O)([O-])OP(=O)([O-])OC[C@H]3O[C@@H](N4C=NC5=C4N=CN=C5N)[C@H](OP(=O)([O-])[O-])[C@@H]3O)[C@@H](O)[C@H]2O)C=CC1.[H+].[H+]
Status: approved, chemically balanced.

Enzymes curated in Swiss-Prot (1 proteins, 1 organisms):
- Escherichia coli (strain K12): puuC, Gamma-glutamyl-gamma-aminobutyraldehyde dehydrogenase (P23883; experimental; PMID:18668238)

Literature: PMID:18668238

These participants make up RHEA:76651: 3-methylbutanal + NADP(+) + H2O = 3-methylbutanoate + NADPH + 2 H(+)
Gene Ontology function: GO:0033721 aldehyde dehydrogenase (NADP+) activity
Specific form of: a short-chain fatty aldehyde + NADP(+) + H2O = a short-chain fatty acid + NADPH + 2 H(+) (RHEA:76967)
